MNXR157014: 10 Phenyldecanoic acid exchange

Reaction: 10 Phenyldecanoic acid (MNXM1093966) [side 1] = 10 Phenyldecanoic acid (MNXM1093966) [side 2]
Mass and charge balanced. Transport between compartments.

The same reaction in each source database:
- BiGG EX_phedca_e (10 Phenyldecanoic acid exchange): 10 Phenyldecanoic acid [model boundary] = 10 Phenyldecanoic acid [extracellular]
- BiGG PHEDCAtexi (1 Phenyldecanoic acid transport via diffusion extracellular to periplasm): 10 Phenyldecanoic acid [periplasm] = 10 Phenyldecanoic acid [extracellular]
